Serine/threonine-protein phosphatase 2B catalytic subunit alpha isoform (PPP3CA, UniProt Q08209)

Organism: Homo sapiens
EC: 3.1.3.16

Regulation
Nitric-oxide synthase, brain activates (+) Serine/threonine-protein phosphatase 2B catalytic subunit alpha isoform
Serine/threonine-protein phosphatase 2B catalytic subunit alpha isoform activates (+) Nitric-oxide synthase, brain

Function
Calcium-dependent, calmodulin-stimulated protein phosphatase. Many of the substrates contain a PxIxIT motif. This subunit may have a role in the calmodulin activation of calcineurin. Dephosphorylates DNM1L, HSPB1 and SSH1.